Reaction: O-citryl-L-serine + H(+) = CO2 + O-citryl-ethanolamine
Mass and charge balanced.
Compounds:
- O-citryl-L-serine (MNXM12498; metacycM:CPD-12576), C9H11NO9, charge -2, SMILES [NH3+][C@@H](COC(=O)CC(O)(CC(=O)[O-])C(=O)[O-])C(=O)[O-]
- H(+) (MNXM1; mnx:PROTON), H, charge 1, SMILES [H+]
- CO2 (MNXM13; chebi:16526), CO2, charge 0, SMILES O=C=O
- O-citryl-ethanolamine (MNXM8952; metacycM:CPD-12577), C8H12NO7, charge -1, SMILES [NH3+]CCOC(=O)CC(O)(CC(=O)[O-])C(=O)[O-]

The same reaction in each source database:
- MetaCyc: H+ + O-citryl-L-serine => O-citryl-ethanolamine + CO2
- ModelSEED: H+ + O-citryl-L-serine = CO2 + O-citryl-ethanolamine

Names: O-citryl-L-serine decarboxylase; RXN-11608.c

Source identifiers: MetaCyc RXN-11608, ModelSEED rxn21986
MetaNetX MNXR117044
